A KEGG ortholog group

## Reactions catalysed
- Acetone + NADPH + H+ <=> Propan-2-ol + NADP+ (R01550)

## Pathways
- Butanoate metabolism (map00650)
- Metabolic pathways (map01100)

## Functional classification
- Enzymes > 1. Oxidoreductases > 1.1  Acting on the CH-OH group of donors > 1.1.1  With NAD+ or NADP+ as acceptor > 1.1.1.80  this ortholog

Name of this ortholog: isopropanol dehydrogenase (NADP+)
KEGG ortholog K23259
Symbol: adh
EC: 1.1.1.80

## Cross-references
- COG: COG1063
- GO: 0050009

## References
- Ismaiel AA et al. Purification and characterization of a primary-secondary alcohol dehydrogenase from two strains of Clostridium beijerinckii. J Bacteriol 175:5097-105 (1993) PMID:8349550
- Goihberg E et al. Biochemical and structural properties of chimeras constructed by exchange of cofactor-binding domains in alcohol dehydrogenases from thermophilic and mesophilic microorganisms. Biochemistry 49:1943-53 (2010) doi:10.1021/bi901730x
